Organism: Homo sapiens
Source: UniProt tissue, tissue

Members (14):
- AKT1, BCAS3, CASC3, CLDN7, CLEC3A, CUEDC2, DIRAS3, ECD, FOXC1, GLI2, HYOU1, MIEN1, POSTN, TNK2

Category: Breast cancers